Rho GTPases at the crossroad of signaling networks in mammals
Rho GTPases at the crossroad of signaling networks in mammals. José Wojnacki, et al. Small GTPases. 2014;5:e28430. PMC4114925, F1

Figure 1. Drawing representing the MT-RhoA-mDia signaling pathway at the leading edge of migrating fibroblasts. Molecules are drawn schematically, roughly preserving relative molecular sizes and when possible, known crystallographic and/or functional spatial conformations. (A) Dynamic MTs: In the absence of LPA, most MTs in wound-facing fibroblasts are highly dynamic showing high rate of α/β heterodimer exchange on + tips. The MTs contain + tips proteins, like EB1 and APC having a comet-like appearance, being highly enriched at the most distal part of the MTs and tapering down within few micrometers. In the absence of LPA signaling, RhoA is inactive (GDP-RhoA), mDia (also inactive) doesn’t bind MTs; there are no focal adhesions and hence FAK remains inactivated. (B) Stable and/or Capped Microtubule: Upon LPA stimulation, focal adhesions start assembling in the leading edge of wound-facing fibroblasts. Typically, focal adhesion formation involves integrin receptor activation and accumulation leading to further enrichment of several other proteins involved in the regulation of the actin network, providing mechanical and signaling means for F-actin binding. Of particular importance during FA formation is the activation of FAK, which, among other effects, promotes the accumulation of GM1 on the leading edge plasma membrane (big dark-yellow arrow). GM1-enriched membranes provide sites for the insertion of RhoA, and activation by LPA receptor signaling. GTP-RhoA activation releases mDia auto-inhibitory conformation leading to its binding to MT + tips; mDia also binds EB1 and APC forming a trimeric protein complex which functions as a MT plus cap. This cap prevents heterodimer exchange stabilizing MT at the leading edge.
